Reaction: guanosine (MNXM1103400) + H2O (WATER) = aldehydo-D-ribose (MNXM732918) + guanine (MNXM733114)
Mass and charge balanced.
Compounds:
- guanosine (MNXM1103400; chebi:16750), C10H13N5O5, charge 0, SMILES NC1=NC2=C(N=CN2[C@@H]2O[C@H](CO)[C@@H](O)[C@H]2O)C(=O)N1
- H2O (WATER; mnx:WATER), H2O, charge 0, SMILES [H]O[H]
- aldehydo-D-ribose (MNXM732918; chebi:47014), C5H10O5, charge 0, SMILES O=C[C@H](O)[C@H](O)[C@H](O)CO
- guanine (MNXM733114; chebi:16235), C5H5N5O, charge 0, SMILES NC1=NC2=C(N=CN2)C(=O)N1

The same reaction in each source database:
- ModelSEED: H2O + Guanosine = Guanine + RIBOSE

Names: guanosine hydrolase; RXN0-366.c; purine nucleosidase
EC numbers: 3.2.2.1 (purine nucleosidase)
Source identifiers: ModelSEED rxn26067
MetaNetX MNXR177659
